iWFL_1372: Valine, Leucine, and Isoleucine Metabolism
Organism: Escherichia coli W
16 reactions and 15 genes.

1. Dihydroxy-acid dehydratase (2,3-dihydroxy-3-methylbutanoate), EC 4.2.1.9
   (R)-2,3-Dihydroxy-3-methylbutanoate => 3-Methyl-2-oxobutanoate + H2O  (cytosol)
   Genes: ilvD [ECW_m4070]
   Rhea 24810, 24811; KEGG R04441; MetaNetX MNXR97358

2. 2-isopropylmalate synthase, EC 2.3.3.13
   3-Methyl-2-oxobutanoate + Acetyl-CoA + H2O => 3-Carboxy-3-hydroxy-4-methylpentanoate + Coenzyme A + H+  (cytosol)
   Genes: leuA [ECW_m0074]
   Rhea 21527, 21525; KEGG R01213; MetaNetX MNXR100879

3. 2-isopropylmalate hydratase, EC 4.2.1.33
   2-Isopropylmaleate + H2O <=> 3-Carboxy-3-hydroxy-4-methylpentanoate  (cytosol)
   Genes: leuD [ECW_m0071] and leuC [ECW_m0072]
   Rhea 16293, 16295; KEGG R03968; MetaNetX MNXR100826

4. Valine transaminase, EC 2.6.1.42, 2.6.1.6
   2-Oxoglutarate + L-Valine <=> 3-Methyl-2-oxobutanoate + L-Glutamate  (cytosol)
   Genes: ilvE [ECW_m4069]
   Rhea 24813, 24816; KEGG R01214; MetaNetX MNXR96230

5. Valine-pyruvate aminotransferase, EC 2.6.1.66
   3-Methyl-2-oxobutanoate + L-Alanine <=> Pyruvate + L-Valine  (cytosol)
   Genes: avtA [ECW_m3846]
   Rhea 22915, 22914; KEGG R01215; MetaNetX MNXR105217

6. 2-aceto-2-hydroxybutanoate synthase, EC 2.2.1.6
   2-Oxobutanoate + H+ + Pyruvate => (S)-2-Aceto-2-hydroxybutanoate + CO2  (cytosol)
   Genes: (ilvN [ECW_m3968] and ilvB [ECW_m3969]) or (ilvI [ECW_m0077] and ilvH [ECW_m0078])
   Rhea 27657, 27655; KEGG R08648; MetaNetX MNXR95260

7. Ketol-acid reductoisomerase (2-Acetolactate), EC 1.1.1.86
   (S)-2-Aceto-2-hydroxybutanoate + H+ + Nicotinamide adenine dinucleotide phosphate - reduced <=> (R)-2,3-Dihydroxy-3-methylpentanoate + Nicotinamide adenine dinucleotide phosphate  (cytosol)
   Genes: ilvC [ECW_m4073]
   Rhea 13496, 13494; MetaNetX MNXR100902

8. Dihydroxy-acid dehydratase (2,3-dihydroxy-3-methylpentanoate), EC 4.2.1.9
   (R)-2,3-Dihydroxy-3-methylpentanoate => (S)-3-Methyl-2-oxopentanoate + H2O  (cytosol)
   Genes: ilvD [ECW_m4070]
   Rhea 27694, 27696; KEGG R05070; MetaNetX MNXR97359

9. Isoleucine transaminase, EC 2.6.1.42
   2-Oxoglutarate + L-Isoleucine <=> (S)-3-Methyl-2-oxopentanoate + L-Glutamate  (cytosol)
   Genes: ilvE [ECW_m4069]
   Rhea 24803, 24802; KEGG R02199; MetaNetX MNXR96228

10. Leucine transaminase (irreversible), EC 2.6.1.42, 2.6.1.6, 2.6.1.67
   4-Methyl-2-oxopentanoate + L-Glutamate => 2-Oxoglutarate + L-Leucine  (cytosol)
   Genes: ilvE [ECW_m4069] or tyrB [ECW_m4419]
   Rhea 18323, 18324; KEGG R01090; MetaNetX MNXR96229

11. Acetolactate synthase, EC 2.2.1.6
   H+ + 2 Pyruvate => (S)-2-Acetolactate + CO2  (cytosol)
   Genes: (ilvN [ECW_m3968] and ilvB [ECW_m3969]) or (ilvI [ECW_m0077] and ilvH [ECW_m0078])
   Rhea 25252, 25251; KEGG R00226; MetaNetX MNXR95271

12. Ketol-acid reductoisomerase (2,3-dihydroxy-3-methylbutanoate), EC 1.1.1.86, 1.1.1.383
   (R)-2,3-Dihydroxy-3-methylbutanoate + Nicotinamide adenine dinucleotide phosphate <=> (S)-2-Acetolactate + H+ + Nicotinamide adenine dinucleotide phosphate - reduced  (cytosol)
   Genes: ilvC [ECW_m4073]
   Rhea 22070, 22068; KEGG R04439; MetaNetX MNXR97523

13. 3-isopropylmalate dehydrogenase, EC 1.1.1.85
   3-Carboxy-2-hydroxy-4-methylpentanoate + Nicotinamide adenine dinucleotide => 3-Carboxy-4-methyl-2-oxopentanoate + H+ + Nicotinamide adenine dinucleotide - reduced  (cytosol)
   Genes: leuB [ECW_m0073]
   Rhea 10894, 10893; KEGG R04426; MetaNetX MNXR100878

14. 2-Oxo-4-methyl-3-carboxypentanoate decarboxylation, EC 1.1.1.85
   3-Carboxy-4-methyl-2-oxopentanoate + H+ => 4-Methyl-2-oxopentanoate + CO2  (cytosol)
   Genes: none (spontaneous)
   Rhea 25078, 25080; KEGG R01652; MetaNetX MNXR102180

15. 3-isopropylmalate dehydratase, EC 4.2.1.33
   3-Carboxy-2-hydroxy-4-methylpentanoate <=> 2-Isopropylmaleate + H2O  (cytosol)
   Genes: leuD [ECW_m0071] and leuC [ECW_m0072]
   Rhea 10679, 10677; KEGG R04001; MetaNetX MNXR100827

16. L-threonine deaminase, EC 4.3.1.19
   L-Threonine => 2-Oxobutanoate + Ammonium  (cytosol)
   Genes: tdcB [ECW_m3386] or ilvA [ECW_m4071]
   Rhea 22108, 22111; KEGG R00996; MetaNetX MNXR104714

Genes: ilvN, ilvB, ilvI, ilvH, ilvD, ilvE, leuB, leuD, leuC, leuA, ilvC, tyrB, avtA, tdcB, ilvA